MNXR156788: Gly-cys exchange

Reaction: Gly-Cys [side 1] = Gly-Cys [side 2]
Mass and charge balanced. Transport between compartments.
Compounds:
- Gly-Cys (MNXM1093058; biggM:gly_cys)

The same reaction in each source database:
- BiGG EX_gly_cys_e (Gly-cys exchange): Gly-Cys [model boundary] = Gly-Cys [extracellular]
